CEP70 (centrosomal protein 70kDa)
Signalling relations curated in SPIKE. Organism: Homo sapiens.

Interacts with: RCOR3 (Y2H) [PMID 16189514]; ZBTB8A (Y2H) [PMID 16189514, 17145710]; MCM10 (Y2H) [PMID 16189514]; STK11IP (Y2H) [PMID 19060904]; CCDC85B (Y2H) [PMID 16189514]; KANSL1 (Y2H) [PMID 16189514]; KAT7 (Y2H) [PMID 16189514, 17145710]; ELOA2 (Y2H) [PMID 16189514, 17145710]; TRIM29 (Y2H) [PMID 16189514, 17145710]; ZNF426 (Y2H) [PMID 16189514, 17145710]; UTP14A (Y2H) [PMID 16189514, 17145710]; ZBTB16 (Y2H) [PMID 16189514]; ZNF408 (Y2H) [PMID 16189514, 17145710]; NRIP1 (Y2H) [PMID 16189514, 17145710]; COIL (Y2H) [PMID 16713569, 17145710]